Raver2 (MGI:MGI:2443623)
Organism: Mus musculus
Type: Gene Ontology causal activity model

Annotated activities:
- Raver2 has protein binding; input Ptbp1 [PMID 16051233]
Other statements:
- Raver2 (located in nucleus) [PMID 16051233]